(-)-trans-Carveol (cpd00711) in ModelSEED biochemistry

formula C10H16O, charge 0, mass 152.0; SMILES C=C(C)[C@@H]1CC=C(C)[C@@H](O)C1; InChIKey BAVONGHXFVOKBV-ZJUUUORDSA-N

Synonyms: (-)-(4R,6S)-trans-carveol; (1S,5R)-2-methyl-5-(prop-1-en-2-yl)cyclohex-2-en-1-ol; (1S,5R)-carveol; (4R,6S)-trans-carveol; (4R,6S)-p-mentha-1,8-dien-6-ol

KEGG C00964; MetaCyc CPD-10051; ChEBI 15389

Formed in:
- NADPH + O2 + H+ + Limonene => H2O + NADP + (-)-trans-Carveol (rxn01786, EC 1.14.13.48)
- NADPH + (R)-(+)-Citronellal => NADP + 3 H+ + (-)-trans-Carveol (rxn35844, EC 1.1.1.71)
- NADH + (R)-(+)-Citronellal => NAD + 3 H+ + (-)-trans-Carveol (rxn35845, EC 1.1.1.71)
- NADPH + (S)-(-)-Citronellal => NADP + 3 H+ + (-)-trans-Carveol (rxn35846, EC 1.1.1.71)
- NADH + (S)-(-)-Citronellal => NAD + 3 H+ + (-)-trans-Carveol (rxn35847, EC 1.1.1.71)
- NADPH + Decanal => NADP + 5 H+ + (-)-trans-Carveol (rxn35848, EC 1.1.1.71)
- NADH + Decanal => NAD + 5 H+ + (-)-trans-Carveol (rxn35849, EC 1.1.1.71)
- NADPH + Geranial => NADP + H+ + (-)-trans-Carveol (rxn35850, EC 1.1.1.71)
- NADH + Geranial => NAD + H+ + (-)-trans-Carveol (rxn35851, EC 1.1.1.71)
- O2 + Limonene + Reduced flavin <=> H2O + H+ + (-)-trans-Carveol + Flavin (rxn44260, EC 1.14.14.51)
- O2 + Limonene + reduced [NADPH--hemoprotein reductase] <=> H2O + H+ + (-)-trans-Carveol + oxidized [NADPH--hemoprotein reductase] (rxn49174)
Consumed in:
- NADP + (-)-trans-Carveol <=> NADPH + H+ + Carvol (rxn02234, EC 1.1.1.243)
- 2,6-dichloroindophenol + (-)-trans-Carveol => Carvol + Reduced 2,6-Dichlorophenolindophenol (rxn25543)
- NADP + H+ + (-)-trans-Carveol <=> NADPH + 4-isopropylcyclohexenecarbaldehyde (rxn35842, EC 1.1.1.71)
- NAD + H+ + (-)-trans-Carveol <=> NADH + 4-isopropylcyclohexenecarbaldehyde (rxn35843, EC 1.1.1.71)
- NAD + (-)-trans-Carveol <=> NADH + H+ + Carvol (rxn44780)
- (-)-trans-Carveol + a mycofactocinone <=> Carvol + a mycofactocinol (rxn57304)